N,N-dihydroxy-L-isoleucine (cpd22625) in ModelSEED biochemistry

formula C6H12NO4, charge -1, mass 163.0; SMILES CC[C@H](C)[C@@H](C(=O)[O-])N(O)O; InChIKey SCCQCCCXSLYFHJ-WHFBIAKZSA-M

Synonyms: (2S,3S)-2-(dihydroxyamino)-3-methylpentanoate; N,N-dihydroxy-L-isoleucinate; N,N-dihydroxy-L-isoleucine anion; N,N-dihydroxy-L-isoleucine(1-)

KEGG C20311; MetaCyc CPD-10272; ChEBI 61133

Formed in:
- NADPH + O2 + H+ + 2-(hydroxyamino)-3-methylpentanoate => H2O + NADP + N,N-dihydroxy-L-isoleucine (rxn25725)
- O2 + Reduced flavin + 2-(hydroxyamino)-3-methylpentanoate <=> H2O + H+ + Flavin + N,N-dihydroxy-L-isoleucine (rxn41726)
- O2 + 2-(hydroxyamino)-3-methylpentanoate + reduced [NADPH--hemoprotein reductase] <=> H2O + H+ + N,N-dihydroxy-L-isoleucine + oxidized [NADPH--hemoprotein reductase] (rxn49959)
Consumed in:
- H+ + N,N-dihydroxy-L-isoleucine => H2O + CO2 + (E)-2-methylbutanal oxime (rxn25727)
- H+ + N,N-dihydroxy-L-isoleucine => H2O + CO2 + 2-methylbutanal oxime (rxn39973)